Fkbp1a: innate immunity interactions
Curated in InnateDB. Organism: Mus musculus.

- MTOR interacts with Fkbp1a (physical association). pull down, kidney cell line, PMID 15467718
- RPTOR interacts with Fkbp1a (physical association). pull down, kidney cell line, PMID 15467718
- Stat4 interacts with Fkbp1a (transcriptional regulation; Fkbp1a dna). chromatin immunoprecipitation array, CD4-positive helper T cell, PMID 19710469